Tricarboxylic acid cycle in Aliivibrio fischeri (strain MJ11) (Vibrio fischeri)

Class: Carbohydrate metabolism

Sub-pathway: succinate from succinyl-CoA (ligase route)
Step 1 of 1: Succinate--CoA ligase [ADP-forming] subunit beta, gene sucC (VFMJ11_0863), UniProt B5FC28, EC 6.2.1.5
  succinyl-CoA + ADP + phosphate => succinate + ATP + CoA [RHEA:17661]
  succinyl-CoA + GDP + phosphate => GTP + succinate + CoA [RHEA:22120]
  Cofactors: Mg(2+)
  Function: Succinyl-CoA synthetase functions in the citric acid cycle (TCA), coupling the hydrolysis of succinyl-CoA to the synthesis of either ATP or GTP and thus represents the only step of substrate-level phosphorylation in the TCA. The beta subunit provides nucleotide specificity of the enzyme and binds the substrate succinate, while the binding sites for coenzyme A and phosphate are found in the alpha subunit.
  Evidence for the pathway: by sequence model
